Caption: Overview of the steps for creating the pathway genome databases and metabolic models
Paper: LumbriCyc: towards metabolic modelling of earthworms. Axel von Kamp, et al. NPJ Syst Biol Appl. 2026;12(NA). PMC12992589, F1
Pathway figure: Reconstruction workflow
